Reaction: acetyl-CoA + D-glutamine = H(+) + CoA + N-acetyl-D-glutamine
Mass and charge balanced.
Compounds:
- acetyl-CoA (MNXM1104266; chebi:57288), C23H34N7O17P3S, charge -4, SMILES CC(=O)SCCNC(=O)CCNC(=O)[C@H](O)C(C)(C)COP(=O)([O-])OP(=O)([O-])OC[C@H]1O[C@@H](N2C=NC3=C2N=CN=C3N)[C@H](O)[C@@H]1OP(=O)([O-])[O-]
- D-glutamine (MNXM1819; chebi:58000), C5H10N2O3, charge 0, SMILES NC(=O)CC[C@@H]([NH3+])C(=O)[O-]
- H(+) (MNXM1; mnx:PROTON), H, charge 1, SMILES [H+]
- CoA (MNXM727276; chebi:57287), C21H32N7O16P3S, charge -4, SMILES CC(C)(COP(=O)([O-])OP(=O)([O-])OC[C@H]1O[C@@H](N2C=NC3=C2N=CN=C3N)[C@H](O)[C@@H]1OP(=O)([O-])[O-])[C@@H](O)C(=O)NCCC(=O)NCCS
- N-acetyl-D-glutamine (MNXM747389; chebi:143880), C7H11N2O4, charge -1, SMILES CC(=O)N[C@H](CCC(N)=O)C(=O)[O-]

The same reaction in each source database:
- Rhea: D-glutamine + acetyl-CoA = N-acetyl-D-glutamine + CoA + H(+)

Names: D-glutamate N-acetyltransferase
EC numbers: 2.3.1.312 (D-glutamate N-acetyltransferase)
Source identifiers: Rhea 76547
MetaNetX MNXR202477
